Automatic matches of the figure's words to Homo sapiens gene names (unchecked): IL6, SRC, MTOR, RICTOR, STAT3

Caption: (A) A broad range of dynamics are transmitted through the Ras/MAPK module to Erk activation (representative timecourses shown in blue) and are differentially sensed by “fast” and “slow” downstream decoding modules (representative timecourses shown in green).(B) Diverse responses identified by our array-based proteomics screen. Shown are pathway combinations activated by PDGF but not Ras (brown nodes), “fast” responding modules (red nodes), and “slow” responding modules (blue nodes) across a number of canonical signaling pathways. Gold arrows represent connections for which optogenetic Ras/Erk signaling is sufficient for activation, and gray nodes/arrows are not directly measured by our technique.
Paper: Using Optogenetics to Interrogate the Dynamic Control of Signal Transmission by the Ras/Erk Module. Jared E. Toettcher, et al. Cell. ;155(6):1422-1434. PMC3925772, Figure 7
Pathway figure: Using Optogenetics to Interrogate the Dynamic Control of Signal Transmission by the Ras/Erk Module
